Pathway figure: Epidermal growth factor receptor (EGF-R)-signaling pathway and predictive biomarkers for the efficacy of EGF-R antibodies
Paper: Medical treatment of advanced colorectal cancer in 2009. Axel Grothey. Ther Adv Med Oncol. 2009 Sep;1(2):55-68. PMC3125994, F1

Caption: The epidermal growth factor receptor (EGF-R)-signaling pathway and predictive biomarkers for the efficacy of EGF-R antibodies.
